Hepatocellular carcinoma develops through multistep processes involving cirrhosis, oxidative stress, inflammation, and p53 inactivation, primarily due to alcohol intake, chronic hepatitis B and C infections, and aflatoxin B1 exposure
Nanocarrier-mediated targeting of NF-κB and JAK/STAT signaling pathways in hepatocellular carcinoma: mechanisms and therapeutic strategies. Muhammad Azhar, et al. J Exp Clin Cancer Res. 2026;45(NA). PMC13285497, F1

Hepatocellular carcinoma develops through multistep processes involving cirrhosis, oxidative stress, inflammation, and p53 inactivation, primarily due to alcohol intake, chronic hepatitis B and C infections, and aflatoxin B1 exposure. These factors lead to the modification of hepatic stem/progenitor cells, cycles of necrosis and regeneration, and long-term changes in the microenvironment. Ultimately, malignant transformation occurs due to accumulated genetic alterations and dysregulated signaling pathways related to cancer

Candidate Homo sapiens genes, from OCR of the figure and alias matching: B3GALNT1, B3GNT2, QTGAL, TP53, TP63, TP73, KRT88P
